ITGB7 (integrin subunit beta 7)
Homo sapiens, PhosphoSitePlus regulatory sites

Protein type: Cell adhesion; Membrane protein, integral; Motility/polarity/chemotaxis; Receptor, misc.
UniProt: P26010

Modified sites with a known effect (5):
- Y753 phosphorylation: YRLSVEIyDRREYSR | domain Integrin_b_cyt | process: cell adhesion, altered | PMID 16874740
- Y758 phosphorylation: EIYDRREySRFEKEQ | domain Integrin_b_cyt | process: cell adhesion, altered | PMID 16874740
- T783 phosphorylation: PLYKSAItTTINPRF | domain Integrin_b_cyt | function: molecular association, regulation | protein binding: FLNA (disrupted) | note: based on glutamate mutant of threonine site | PMID 16455489
- T784 phosphorylation: LYKSAITtTINPRFQ | domain Integrin_b_cyt | function: molecular association, regulation | protein binding: FLNA (disrupted) | note: based on glutamate mutant of threonine site | PMID 16455489
- T785 phosphorylation: YKSAITTtINPRFQE | domain Integrin_b_cyt | function: molecular association, regulation | protein binding: FLNA (disrupted) | note: based on glutamate mutant of threonine site | PMID 16455489
